Text mining of the figure suggests these Homo sapiens genes: SLC25A39, SYN2, TBC1D8, ANK3, PTPRR, CHD2, RGS4, SHANK3, KRAS, CALCRL, UHRF2, ANGPTL2, LRAT, SNTB2, NPS, VAV3, NRG2, H2BW2, PELO, SCN10A, ADRA2B

Caption: Ingenuity Pathway Analysis (IPA) results for candidate genes of LGS or LGS-like epilepsy. The genes with cyan or orange colors indicate candidate genes selected in this study. The genes with yellow color represent those most relevant to the candidate genes. (A) Cell signaling network. (B) Neurological disease network.
Paper: Characteristics of Genetic Variations Associated With Lennox-Gastaut Syndrome in Korean Families. Jin Ok Yang, et al. Front Genet. 2020;11:590924. PMC7874053, F4
Pathway figure: Ingenuity Pathway Analysis (IPA) results for candidate genes of LGS or LGS-like epilepsy
